Organism: Campylobacter lari (strain RM2100 / D67 / ATCC BAA-1060)

Sub-pathway: L-histidine from 5-phospho-alpha-D-ribose 1-diphosphate
Step 1 of 9: ATP phosphoribosyltransferase, gene hisG (Cla_0097), UniProt B9KEH8, EC 2.4.2.17
  1-(5-phospho-beta-D-ribosyl)-ATP + diphosphate = 5-phospho-alpha-D-ribose 1-diphosphate + ATP [RHEA:18473]
  Cofactors: Mg(2+)
  Regulation: Feedback inhibited by histidine.
  Location: Cytoplasm
  Function: Catalyzes the condensation of ATP and 5-phosphoribose 1-diphosphate to form N'-(5'-phosphoribosyl)-ATP (PR-ATP). Has a crucial role in the pathway because the rate of histidine biosynthesis seems to be controlled primarily by regulation of HisG enzymatic activity.
  Evidence for the pathway: by sequence model
Step 5 of 9: Imidazole glycerol phosphate synthase subunit HisF, gene hisF (Cla_0103), UniProt B9KEI4, EC 4.3.2.10
  5-[(5-phospho-1-deoxy-D-ribulos-1-ylimino)methylamino]-1-(5-phospho-beta-D-ribosyl)imidazole-4-carboxamide + L-glutamine = D-erythro-1-(imidazol-4-yl)glycerol 3-phosphate + 5-amino-1-(5-phospho-beta-D-ribosyl)imidazole-4-carboxamide + L-glutamate + H(+) [RHEA:24793]
  Location: Cytoplasm
  Function: IGPS catalyzes the conversion of PRFAR and glutamine to IGP, AICAR and glutamate. The HisF subunit catalyzes the cyclization activity that produces IGP and AICAR from PRFAR using the ammonia provided by the HisH subunit.
  Evidence for the pathway: by sequence model
Step 7 of 9: Histidinol-phosphate aminotransferase, gene hisC (Cla_1359), UniProt B9KDN6, EC 2.6.1.9
  L-histidinol phosphate + 2-oxoglutarate = 3-(imidazol-4-yl)-2-oxopropyl phosphate + L-glutamate [RHEA:23744]
  Cofactors: pyridoxal 5'-phosphate
  Evidence for the pathway: by sequence model

Pathway: L-histidine biosynthesis (amino-acid biosynthesis) in Campylobacter lari (strain RM2100 / D67 / ATCC BAA-1060).
